MNXR136909: udp-3-o-[3-hydroxylauroyl] glucosamine n-acyltransferase

Reaction: UDP-3-O-[(3R)-3-hydroxytetradecanoyl]-alpha-D-glucosamine + 3-hydroxyacyl-acp = UDP-2-N,3-O-bis[(3R)-3-hydroxytetradecanoyl]-alpha-D-glucosamine + ACP
Not balanced or not checked.
Compounds:
- UDP-3-O-[(3R)-3-hydroxytetradecanoyl]-alpha-D-glucosamine (MNXM1364403; chebi:71573), C29H50N3O18P2, charge -1, SMILES CCCCCCCCCCC[C@@H](O)CC(=O)O[C@@H]1[C@@H]([NH3+])[C@@H](OP(=O)([O-])OP(=O)([O-])OC[C@H]2O[C@@H](N3C=CC(=O)NC3=O)[C@H](O)[C@@H]2O)O[C@H](CO)[C@H]1O
- 3-hydroxyacyl-acp (MNXM8114; seedM:cpd16594)
- UDP-2-N,3-O-bis[(3R)-3-hydroxytetradecanoyl]-alpha-D-glucosamine (MNXM722355; chebi:78847), C43H75N3O20P2, charge -2, SMILES CCCCCCCCCCC[C@@H](O)CC(=O)N[C@H]1[C@@H](OP(=O)([O-])OP(=O)([O-])OC[C@H]2O[C@@H](N3C=CC(=O)NC3=O)[C@H](O)[C@@H]2O)O[C@H](CO)[C@@H](O)[C@@H]1OC(=O)C[C@H](O)CCCCCCCCCCC
- ACP (MNXM740696; seedM:cpd11493)

The same reaction in each source database:
- ModelSEED rxn12333 (udp-3-o-[3-hydroxylauroyl] glucosamine n-acyltransferase; UDPHYDROXYMYRGLUCOSAMNACETYLTRANS-RXN): UDP-3-O-(beta-hydroxymyristoyl)-D-glucosamine + 3-hydroxyacyl-acp = UDP-2,3-bis(3-hydroxytetradecanoyl)glucosamine + ACP
